Left side:
- CDP-ethanolamine [CDP-ethanolamine(1−)]: CHEBI:57876; formula C11H19N4O11P2, charge -1; SMILES Nc1ccn([C@@H]2O[C@H](COP(=O)([O-])OP(=O)([O-])OCC[NH3+])[C@@H](O)[C@H]2O)c(=O)n1
- 1,2-di-(9Z-octadecenoyl)-sn-glycerol [1,2-dioleoyl-sn-glycerol]: CHEBI:52333; formula C39H72O5, charge 0; SMILES CCCCCCCC/C=C\CCCCCCCC(=O)OC[C@H](CO)OC(=O)CCCCCCC/C=C\CCCCCCCC
Right side:
- 1,2-di-(9Z-octadecenoyl)-sn-glycero-3-phosphoethanolamine [1,2-dioleoyl-sn-glycero-3-phosphoethanolamine zwitterion]: CHEBI:74986; formula C41H78NO8P, charge 0; SMILES CCCCCCCC/C=C\CCCCCCCC(=O)OC[C@H](COP(=O)([O-])OCC[NH3+])OC(=O)CCCCCCC/C=C\CCCCCCCC
- CMP [cytidine 5'-monophosphate(2−)]: CHEBI:60377; formula C9H12N3O8P, charge -2; SMILES Nc1ccn([C@@H]2O[C@H](COP(=O)([O-])[O-])[C@@H](O)[C@H]2O)c(=O)n1
- H(+) [hydron]: CHEBI:15378; formula H, charge 1; SMILES [H+]
Reaction SMILES (left to right): NC1=NC(=O)N([C@@H]2O[C@H](COP(=O)([O-])OP(=O)([O-])OCC[NH3+])[C@@H](O)[C@H]2O)C=C1.CCCCCCCC/C=C\CCCCCCCC(=O)OC[C@H](CO)OC(=O)CCCCCCC/C=C\CCCCCCCC>>CCCCCCCC/C=C\CCCCCCCC(=O)OC[C@H](COP(=O)([O-])OCC[NH3+])OC(=O)CCCCCCC/C=C\CCCCCCCC.NC1=NC(=O)N([C@@H]2O[C@H](COP(=O)([O-])[O-])[C@@H](O)[C@H]2O)C=C1.[H+]
Status: approved, chemically balanced.

Enzymes curated in Swiss-Prot (6 proteins, 6 organisms):
- Homo sapiens (Human): CEPT1, Choline/ethanolaminephosphotransferase 1 (Q9Y6K0; physiological direction left-to-right; experimental; PMID:10191259)
- Gallus gallus (Chicken): CEPT1, Choline/ethanolaminephosphotransferase 1 (Q5ZKD1; physiological direction left-to-right; by similarity)
- Mus musculus (Mouse): Cept1, Choline/ethanolaminephosphotransferase 1 (Q8BGS7; physiological direction left-to-right; by similarity)
- Rattus norvegicus (Rat): Cept1, Choline/ethanolaminephosphotransferase 1 (Q6AXM5; physiological direction left-to-right; by similarity)
- Xenopus laevis (African clawed frog): cept1, Choline/ethanolaminephosphotransferase 1 (Q7ZYQ3; physiological direction left-to-right; by similarity)
- Xenopus tropicalis (Western clawed frog) (Silurana tropicalis): cept1, Choline/ethanolaminephosphotransferase 1 (Q28H54; physiological direction left-to-right; by similarity)

Literature: PMID:10191259

These participants make up RHEA:54248: CDP-ethanolamine + 1,2-di-(9Z-octadecenoyl)-sn-glycerol = 1,2-di-(9Z-octadecenoyl)-sn-glycero-3-phosphoethanolamine + CMP + H(+)
Gene Ontology function: GO:0004307 ethanolaminephosphotransferase activity
Specific form of: CDP-ethanolamine + a 1,2-diacyl-sn-glycerol = a 1,2-diacyl-sn-glycero-3-phosphoethanolamine + CMP + H(+) (RHEA:32943)
